Reaction: (Z)-2,3-didehydroadipyl-CoA (MNXM1108440) + H2O (WATER) = (3S)-3-hydroxyadipyl-CoA (MNXM1363951)
Mass and charge balanced.
Compounds:
- (Z)-2,3-didehydroadipyl-CoA (MNXM1108440; chebi:67261), C27H37N7O19P3S, charge -5, SMILES CC(C)(COP(=O)([O-])OP(=O)([O-])OC[C@H]1O[C@@H](N2C=NC3=C2N=CN=C3N)[C@H](O)[C@@H]1OP(=O)([O-])[O-])[C@@H](O)C(=O)NCCC(=O)NCCSC(=O)/C=C\CCC(=O)[O-]
- H2O (WATER; mnx:WATER), H2O, charge 0, SMILES [H]O[H]
- (3S)-3-hydroxyadipyl-CoA (MNXM1363951; chebi:132183), C27H39N7O20P3S, charge -5, SMILES CC(C)(COP(=O)([O-])OP(=O)([O-])OC[C@H]1O[C@@H](N2C=NC3=C2N=CN=C3N)[C@H](O)[C@@H]1OP(=O)([O-])[O-])[C@@H](O)C(=O)NCCC(=O)NCCSC(=O)C[C@@H](O)CCC(=O)[O-]

The same reaction in each source database:
- ModelSEED: H2O + 5-Carboxy-2-pentenoyl-CoA = (3S)-3-Hydroxyadipyl-CoA
- ModelSEED: (3S)-3-Hydroxyadipyl-CoA = H2O + 5-Carboxy-2-pentenoyl-CoA

Names: (3S)-3-hydroxyacyl-CoA hydro-lyase; 2,3-dehydroadipyl-CoA hydratase; R06942; trans-2,3-dehydroadipyl-coa hydratase; RXN0-6513.r; enoyl-CoA hydratase
EC numbers: 4.2.1.17 (enoyl-CoA hydratase)
Source identifiers: ModelSEED rxn04751, ModelSEED rxn37816
MetaNetX MNXR152451
